Regulon: creB regulon
Species: Escherichia coli str. K-12 substr. MG1655
Database: Abasy Atlas
Regulator gene: b4398, DNA-binding transcriptional regulator CreB

Activated targets (2):
- talA (b2464), transaldolase A: strong evidence
- creD (b4400), predicted inner membrane protein: strong evidence

Repressed targets (4):
- malH, ncRNA: strong evidence
- malF (b4033), maltose ABC transporter - membrane subunit: strong evidence
- malG (b4032), maltose ABC transporter - membrane subunit: strong evidence
- malE (b4034), maltose ABC transporter - periplasmic binding protein: strong evidence
